# HTR1D
Organism: Homo sapiens

Complexes listed under this subunit:
1. HTR1D  homodimer complex: HTR1D [CORUM; PMID 11854302]